HDAC9 (histone deacetylase 9) (part 1 of 2)
Homo sapiens, CollecTRI2

Regulator class: transcription cofactor
Content: signed links from curated resources and from text mining of abstracts (ExTRI2); counts in brackets are statements of an increase or a decrease

Activated targets (205):
- FMR1: ExTRI2; PMID 21170301
- IL33: ExTRI2; PMID 25215310
- KRAS: ExTRI2; PMID 29219657
- FSTL5: ExTRI2; PMID 7715293
- ASS1: ExTRI2; PMID 31903153
- AFF1: ExTRI2; PMID 22015773
- BTD: ExTRI2; PMID 26960346
- HMGA2: ExTRI2; PMID 20652617
- FOLR2: ExTRI2 (2 up, 0 down); PMID 16740727
- TMPRSS2: ExTRI2; PMID 19176386
- ARG1: ExTRI2; PMID 17577214
- RASAL1: ExTRI2; PMID 22825043
- IL18: ExTRI2, TRRUST; PMID 11944905, 30031609
- SLC26A3: ExTRI2; PMID 16452299
- CCND1: ExTRI2 (8 up, 9 down); PMID 22865885, 15755876, 15994313, 27333946, 12138206, 16343270, 21512140, 14657023 and 5 more
- NOTCH3: ExTRI2 (2 up, 0 down); PMID 29643474, 28416766
- RAF1 (Raf-1 proto-oncogene, serine/threonine kinase): ExTRI2; PMID 26734995
- LYZ: ExTRI2; PMID 17000900
- RAD51: ExTRI2 (3 up, 2 down); PMID 27470189, 37763083, 29472538, 26858310
- FANCD2: ExTRI2; PMID 37763083
- CCR6: ExTRI2; PMID 31883829
- SPI1: ExTRI2 (3 up, 0 down); PMID 16139904, 28572446
- IRGM (immunity related GTPase M): ExTRI2; PMID 32295913
- RIF1 (replication timing regulatory factor 1): ExTRI2; PMID 26053117
- IL12B (interleukin 12B): ExTRI2 (2 up, 0 down); PMID 23853092, 12470611
- WEE1: ExTRI2; PMID 33740521
- DNMT3B: ExTRI2 (2 up, 1 down); PMID 22964322, 15805266
- RGS2: ExTRI2; PMID 31865781
- BCL2: ExTRI2 (9 up, 7 down); PMID 15713621, 21278889, 30018745, 24958469, 35953760, 26915294, 24278362, 32606937 and 13 more
- PAX8: ExTRI2; PMID 31050342
- PTGS2: ExTRI2 (5 up, 3 down); PMID 18417374, 23552739, 15063780, 21911040, 26343742, 19487460, 30031609, 23700398
- PROM1: ExTRI2 (2 up, 1 down); PMID 23203112, 32056089, 21801380
- MAPT: ExTRI2; PMID 34151764
- EZR: ExTRI2; PMID 20856924
- CNN1: ExTRI2; PMID 23130137
- PCNA: ExTRI2; PMID 23307400, 18691180
- BTK: ExTRI2; PMID 27756747
- MAPK3: ExTRI2 (2 up, 0 down); PMID 29936177
- HLCS: ExTRI2; PMID 26960346
- ACTA1 (actin alpha 1, skeletal muscle): ExTRI2; PMID 19700647
- CDH5: ExTRI2 (2 up, 0 down); PMID 23203112
- RAC2: ExTRI2; PMID 15474314
- VEGFA: ExTRI2 (9 up, 1 down); PMID 29936177, 12957289, 16343270, 21122401, 21295294, 12622137, 37573538, 33480300 and 2 more
- LEF1: ExTRI2; PMID 10958684
- CFLAR: ExTRI2, TRRUST (4 up, 1 down); PMID 20087862, 15540114, 25813020
- ICAM1: ExTRI2 (2 up, 1 down); PMID 23203112, 12490396, 25661371
- PRB1: ExTRI2; PMID 21635225
- IFNB1: ExTRI2; PMID 31083335
- KCNN4: ExTRI2 (3 up, 0 down); PMID 27069638
- G6PC1: ExTRI2; PMID 26420860
- CXCR4: ExTRI2 (3 up, 3 down); PMID 23203112, 21741415, 18941460, 23978679
- SLC8A1: ExTRI2; PMID 19638401
- STAT1: ExTRI2; PMID 15123634
- VEGFC: ExTRI2; PMID 23242251
- EPCAM: ExTRI2; PMID 36077658
- TIMP4: ExTRI2; PMID 25661371
- HIF1A: ExTRI2 (10 up, 1 down); PMID 37324938, 19801684, 26765925, 18519793, 16951198, 12480550, 21519842, 34329303 and 4 more
- LTA4H: ExTRI2 (2 up, 0 down); PMID 28218840
- DDIT3: ExTRI2; PMID 27612013
- ANO1: ExTRI2 (2 up, 0 down); PMID 25232193, 24493744
- ZAP70 (zeta chain of T cell receptor associated protein kinase 70): ExTRI2; PMID 22151263
- PRG2: ExTRI2; PMID 31256937
- RGN: ExTRI2; PMID 21687737
- RUNX3 (RUNX family transcription factor 3): ExTRI2 (2 up, 2 down); PMID 24376239, 28011426, 25811792, 31308194
- KIT: ExTRI2 (2 up, 1 down); PMID 34944663, 20385359, 23203112, 22866542
- PDGFRB: ExTRI2; PMID 29845424
- WIPI1: ExTRI2; PMID 32295913
- YAP1: ExTRI2 (2 up, 0 down); PMID 30068939, 31227503
- FABP4: ExTRI2; PMID 38100998
- IDE: ExTRI2; PMID 30593950
- RPTOR: ExTRI2; PMID 31010254
- TFPI2: ExTRI2; PMID 12881707
- SCN5A: ExTRI2 (2 up, 1 down); PMID 29876485, 30081552, 28785170, 27638876
- EP300: ExTRI2; PMID 25759362
- HDAC8: ExTRI2 (2 up, 0 down); PMID 30405794, 36369945
- CLDN2: ExTRI2 (3 up, 1 down); PMID 28057758, 32548807
- CXCL9: ExTRI2; PMID 18780875
- METTL3: ExTRI2; PMID 36424383
- CEACAM3: ExTRI2; PMID 27478804
- CD80: ExTRI2; PMID 25793534
- ERCC1: ExTRI2; PMID 19035454
- EDN1 (endothelin 1): ExTRI2 (2 up, 0 down); PMID 23853092
- PPARA: ExTRI2; PMID 34194627
- EZH2: ExTRI2; PMID 31456359
- HDAC4: ExTRI2 (3 up, 0 down); PMID 34604061, 30252536, 35404896
- ROCK1: ExTRI2; PMID 22583596
- IFNG: ExTRI2; PMID 19050254, 17085967
- EREG: ExTRI2 (3 up, 3 down); PMID 17172825, 15746193, 25129342, 18683042, 12527756, 14620913
- KAT5: ExTRI2; PMID 25759362
- MME: ExTRI2; PMID 30593950
- BRCA1 (BRCA1 DNA repair associated): ExTRI2 (3 up, 2 down); PMID 21854619, 17922032, 21670155, 30414852, 19035454, 26053117
- SERPINE1: ExTRI2 (6 up, 1 down); PMID 34207271, 24707477, 22033265, 23558707
- RAN: ExTRI2; PMID 22015773, 20568903
- IRF9: ExTRI2; PMID 35409339
- YTHDC2: ExTRI2 (2 up, 0 down); PMID 24269672
- MECP2: ExTRI2; PMID 29099289
- CDK1: ExTRI2; PMID 31010254
- PTGES: ExTRI2; PMID 19115247
- DDT: ExTRI2; PMID 31635049
- SORBS2: ExTRI2; PMID 32959895
- TP63: ExTRI2 (2 up, 0 down); PMID 35681564
- WT1 (WT1 transcription factor): ExTRI2 (2 up, 0 down); PMID 36331521, 22040952
- HMGCR: ExTRI2; PMID 36555149
- CASP8: ExTRI2 (2 up, 2 down); PMID 21771726, 24309938
- NPHS2: ExTRI2; PMID 27633396
- TEK: ExTRI2; PMID 23203112
- FN1: ExTRI2; PMID 30810062
- CLDN1: ExTRI2 (4 up, 1 down); PMID 19881542, 33649777, 23880304
- ODC1: ExTRI2 (2 up, 0 down); PMID 31951027, 29163826
- ALOX12: ExTRI2; PMID 18590721
- GSTP1: ExTRI2; PMID 21453686, 21622623
- MET: ExTRI2; PMID 35188360
- HDAC7: ExTRI2 (3 up, 0 down); PMID 28178760, 34604061, 23853092
- SOX9 (SRY-box transcription factor 9): ExTRI2 (2 up, 1 down); PMID 26930713, 27758880, 26476347, 27089918
- RAP2A: ExTRI2; PMID 21367844
- HDAC2: ExTRI2; PMID 34604061, 30776024, 32103894, 33815588
- MSH3 (mutS homolog 3): ExTRI2; PMID 27832326
- ZHX2: ExTRI2; PMID 20568903, 15254393
- MMP3: ExTRI2; PMID 23017871, 19107653
- IL1B: ExTRI2 (4 up, 1 down); PMID 16684958, 34752597, 25589513, 30031609, 25215310, 36977666, 36927982
- CPT1A (carnitine palmitoyltransferase 1A): ExTRI2; PMID 18253084
- TFRC: ExTRI2 (3 up, 0 down); PMID 37324938
- ID2: ExTRI2; PMID 23403953
- CSHL1: ExTRI2; PMID 33221681
- PML: ExTRI2; PMID 17062732
- CD44: ExTRI2 (2 up, 1 down); PMID 26429859, 37747363, 30872677
- GAD1: ExTRI2; PMID 19029285
- BMI1: ExTRI2 (3 up, 0 down); PMID 33691197, 20676031, 20543557, 24459703, 32056089
- PAX5: ExTRI2; PMID 27029827
- CDK2: ExTRI2 (3 up, 0 down); PMID 27033599, 24935000
- CCL2: ExTRI2; PMID 27100479
- MLIP: ExTRI2 (2 up, 0 down); PMID 19058176, 12406558
- TWIST1: ExTRI2 (2 up, 0 down); PMID 35710300, 35714152, 37459799, 26721262, 34750192
- SP1: ExTRI2; PMID 23877235
- CCNE2: ExTRI2; PMID 27033599
- SOX11: ExTRI2 (2 up, 2 down); PMID 25880212, 30530749
- SHH: ExTRI2; PMID 30747231
- PDCD1LG2: ExTRI2; PMID 35116547, 29163826
- HLA-DRA: ExTRI2 (2 up, 3 down); PMID 11533238, 19252299, 15105429
- YY1: ExTRI2; PMID 11486036
- RUNX1T1: ExTRI2; PMID 21632108
- EGFR: ExTRI2 (6 up, 3 down); PMID 21464950, 24707474, 21512140, 18683042, 26032687, 37863412, 37487305, 16424029 and 2 more
- E2F1 (E2F transcription factor 1): ExTRI2 (2 up, 1 down); PMID 15659849, 23966291, 31911854
- MUC4: ExTRI2 (2 up, 0 down); PMID 23307400
- DNMT1: ExTRI2 (5 up, 3 down); PMID 18505931, 17828306, 14977367, 25960197, 15805266, 27582487
- OCA2: ExTRI2; PMID 17192900
- MMP13: ExTRI2, TRRUST (3 up, 0 down); PMID 18054336, 19107653, 15899037, 26673737
- GABARAPL1: ExTRI2; PMID 29198169
- NUP98: ExTRI2; PMID 37353594
- HMGB1: ExTRI2 (2 up, 1 down); PMID 33128580, 28012970
- SLC5A8: ExTRI2 (2 up, 0 down); PMID 23273563, 30896789
- TGFB1: ExTRI2 (2 up, 2 down); PMID 29950699, 15026552, 20414468
- DKK3: ExTRI2; PMID 23567267
- HOXA9: ExTRI2; PMID 27531147, 29972300
- CBX5: ExTRI2; PMID 16254244
- ATM (ATM serine/threonine kinase): ExTRI2; PMID 23939379
- NOS2: ExTRI2 (4 up, 2 down); PMID 17913526, 18417374, 21109971, 30031609, 23856614, 31366356
- ITIH5: ExTRI2; PMID 7715293
- CREBBP: ExTRI2; PMID 25759362
- CD40: ExTRI2; PMID 25793534
- PTX3: ExTRI2; PMID 38063204
- CXCL10: ExTRI2 (2 up, 1 down); PMID 35409339, 17085967, 18780875
- ADAMTS17 (ADAM metallopeptidase with thrombospondin type 1 motif 17): ExTRI2; PMID 24906090
- FIP1L1: ExTRI2 (2 up, 0 down); PMID 18504399
- MIR9-1 (microRNA 9-1): ExTRI2; PMID 27770540
- NECTIN2: ExTRI2; PMID 29308322
- NPHS1: ExTRI2; PMID 27633396
- HGF: ExTRI2; PMID 18053801
- IL7R: ExTRI2 (2 up, 0 down); PMID 29749437
- KLF13: ExTRI2; PMID 37029927
- MARCKSL1: ExTRI2; PMID 31155484
- ETS1: ExTRI2; PMID 35789099, 21741415
- NR3C1: ExTRI2 (3 up, 0 down); PMID 28928236, 28733598, 27220430
- RUNX1 (RUNX family transcription factor 1): ExTRI2 (2 up, 0 down); PMID 22015773, 21632108
- RAD18: ExTRI2; PMID 35365623
- SOX7: ExTRI2; PMID 31332289
- GAB2: ExTRI2; PMID 31814524
- PLK1: ExTRI2; PMID 16887021
- CRKL: ExTRI2; PMID 29155146
- CXCL11: ExTRI2; PMID 18780875
- FGFR4: ExTRI2; PMID 36738397
- MIF: ExTRI2; PMID 31635049
- GAPDH: ExTRI2; PMID 15138583
- MIR889: ExTRI2 (2 up, 0 down); PMID 28550492
- ALDH1A3: ExTRI2; PMID 32977608
- CDC20: ExTRI2; PMID 16795040
- MSTN: ExTRI2; PMID 20568119, 23092945
- CEBPA: ExTRI2 (4 up, 1 down); PMID 31092334, 21680747, 34482361, 27531147
- AK6: ExTRI2; PMID 17999998
- GAS1: ExTRI2; PMID 25661371
- CCN5: ExTRI2; PMID 25661371
- HDAC5: ExTRI2 (2 up, 0 down); PMID 29633255, 25531695, 27177225
- ACOD1: ExTRI2; PMID 36753565
- TYMS: ExTRI2 (2 up, 0 down); PMID 25759362, 25301686, 20384633, 36308643
- SORT1: ExTRI2; PMID 32712736
- HSPA1B: ExTRI2 (2 up, 1 down); PMID 19879272, 21429295
- ARC: ExTRI2; PMID 25982413
- PAK1: ExTRI2 (3 up, 0 down); PMID 16082189, 16418572, 22466437
- BARD1: ExTRI2 (2 up, 0 down); PMID 24349422, 26053117
- PRAP1: ExTRI2; PMID 22291969
- MYH7: ExTRI2; PMID 20596014
- ZEB1: ExTRI2 (2 up, 0 down); PMID 35716340
- SYT1: ExTRI2; PMID 32555444
- PSG5: ExTRI2; PMID 23418492
- MSL1: ExTRI2; PMID 25759362

Repressed targets (531):
- CYP19A1: ExTRI2 (1 up, 3 down); PMID 26213324, 20534486, 21245100
- RERG: ExTRI2; PMID 17043425
- TRPC6: ExTRI2; PMID 23525112
- TNFRSF11B: ExTRI2; PMID 30562925
- CYP3A4: ExTRI2 (0 up, 3 down); PMID 15180306
- ERBB3: ExTRI2 (2 up, 4 down); PMID 19150934, 28851073, 19826038, 37537339, 25017791
- TNFRSF10B: ExTRI2, TRRUST (0 up, 7 down); PMID 15964798, 16096370, 16397266, 37571907, 34475055, 16123594, 27612013
- BGLAP: ExTRI2 (2 up, 2 down); PMID 35592642, 23092676, 34118749, 25685691
- EIF2AK4: ExTRI2; PMID 21076179
- GADD45G: ExTRI2 (0 up, 2 down); PMID 23681230, 17724474
- LAT2: ExTRI2 (0 up, 2 down); PMID 21577204
- RPRM: ExTRI2; PMID 19917725
- SOCS1: ExTRI2; PMID 23430957, 23111066, 21520296
- MEST: ExTRI2; PMID 26473836
- RNASE7 (ribonuclease A family member 7): ExTRI2 (0 up, 2 down); PMID 36652479
- SNAI1: ExTRI2 (2 up, 2 down); PMID 21237216, 31186678, 31165775
- XRCC1: ExTRI2; PMID 30414852
- CDKN2A: ExTRI2, TRRUST (3 up, 15 down); PMID 19122829, 19561196, 21453717, 24213853, 26388957, 18332107, 21967847, 14599803 and 11 more
- IL13RA2: ExTRI2 (0 up, 3 down); PMID 21477288, 37345109
- STAT6: ExTRI2, TRRUST (1 up, 1 down); PMID 21106524, 25486484
- MBNL1: ExTRI2; PMID 28535287
- NHERF1: ExTRI2; PMID 24912092, 31711240
- ABCD2: ExTRI2 (0 up, 2 down); PMID 21891797, 32359032
- ACTA2 (actin alpha 2, smooth muscle): ExTRI2; PMID 35789099
- ZFP36: ExTRI2 (0 up, 4 down); PMID 26343742
- PTK2: ExTRI2; PMID 31784455
- CCNA2: ExTRI2 (0 up, 2 down); PMID 10778858, 24935000
- DAXX: ExTRI2 (1 up, 2 down); PMID 19821084, 15183120
- PDK4: ExTRI2; PMID 16757381
- HLA-DRB4: ExTRI2; PMID 27626482
- RUNX2 (RUNX family transcription factor 2): ExTRI2 (4 up, 3 down); PMID 23017871, 35592642, 34118749, 30899376
- CADM3 (cell adhesion molecule 3): ExTRI2; PMID 19062177
- ABCB1: ExTRI2 (1 up, 15 down); PMID 19435809, 15833893, 30963442, 9632821, 18275843, 31289473, 16894351, 32193359 and 3 more
- DPYD: ExTRI2; PMID 16820886
- MBP: ExTRI2; PMID 25691750
- MYH6: ExTRI2 (1 up, 1 down); PMID 20596014
- USF1: ExTRI2; PMID 19303849
- NTF3 (neurotrophin 3): ExTRI2 (1 up, 2 down); PMID 37688590
- CRH: ExTRI2; PMID 21463644
- CYP4F3 (cytochrome P450 family 4 subfamily F member 3): ExTRI2; PMID 22693257
- MAGEA11: ExTRI2; PMID 29423052
- ARHGEF3: ExTRI2 (0 up, 2 down); PMID 28315487
- TNFRSF10A: ExTRI2; PMID 26930713, 18408217
- TH: ExTRI2; PMID 14651963, 23220178
- GJB1 (gap junction protein beta 1): ExTRI2; PMID 18358644
- MMP1: ExTRI2 (1 up, 1 down); PMID 24973648, 19107653, 15899037
- DLC1: ExTRI2; PMID 19116449
- GK: ExTRI2; PMID 15681609
- KLK7: ExTRI2; PMID 27279059
- BCL2L11: ExTRI2 (4 up, 12 down); PMID 16243973, 32247610, 29113202, 33480300, 35953760, 27890930, 27725868, 19805519 and 5 more
- IFNLR1: ExTRI2; PMID 24409098
- PTEN: ExTRI2 (2 up, 9 down); PMID 17330857, 20128820, 25447541, 17873065, 25632070, 33194023, 20514024, 31859282 and 1 more
- ACE2: ExTRI2; PMID 34635175
- HSP90AA1: ExTRI2; PMID 21079652, 33369029, 36127263, 33035922, 22331421
- IGF1: ExTRI2; PMID 11313458
- KDM5C (lysine demethylase 5C): ExTRI2 (0 up, 2 down); PMID 20959362, 22468166
- RB1: ExTRI2; PMID 29301348
- MSX1: ExTRI2 (0 up, 2 down); PMID 11115394, 20643196
- KL: ExTRI2 (0 up, 2 down); PMID 37995896
- PAEP: ExTRI2; PMID 24060634
- FOLH1 (folate hydrolase 1): ExTRI2 (0 up, 2 down); PMID 36821396, 29448109
- ALB: ExTRI2; PMID 18358644
- NFKB2: ExTRI2; PMID 15755876
- PRKCD: ExTRI2; PMID 25342743
- TP53I3: ExTRI2 (0 up, 2 down); PMID 14695212, 15846102
- MYOG: ExTRI2 (2 up, 3 down); PMID 26483211, 15711539, 17075071
- NR1I3: ExTRI2; PMID 21455254
- BECN1: ExTRI2; PMID 32620134, 31320610
- SLTM: ExTRI2; PMID 18941460
- CYP11A1: ExTRI2 (1 up, 2 down); PMID 17709382, 18056793
- ENPP2: ExTRI2; PMID 21314984
- IL2RA: ExTRI2; PMID 12393479
- TNFSF4: ExTRI2; PMID 28074529
- MBLAC2: ExTRI2 (1 up, 3 down); PMID 35554509, 35484434, 35840679
- RBBP8: ExTRI2; PMID 31903153
- PLD2: ExTRI2 (0 up, 2 down); PMID 32998768
- APAF1: ExTRI2 (1 up, 4 down); PMID 27342975, 26851285, 18834886
- MAPK1: ExTRI2 (2 up, 2 down); PMID 35592642, 34857011, 31142371, 15254393
- MIR34A: ExTRI2 (1 up, 1 down); PMID 32783381
- PPARG: ExTRI2 (0 up, 4 down); PMID 21708950, 25035344, 25793404
- RBP2: ExTRI2 (0 up, 2 down); PMID 20959362, 22468166
- IL10: ExTRI2 (1 up, 1 down); PMID 28550123, 24747960
- LGALS4: ExTRI2 (0 up, 2 down); PMID 16033423, 14581478
- HDAC1: ExTRI2 (2 up, 2 down); PMID 34604061, 20081843, 30776024, 36425063, 32103894, 33815588, 30518985, 30252536 and 1 more
- HACE1: ExTRI2; PMID 27107267
- ABCB6: ExTRI2; PMID 25624882
- SKP2: ExTRI2 (1 up, 1 down); PMID 17635519, 16883603
- STAT3: ExTRI2 (2 up, 5 down); PMID 30887411, 26933051, 32061484, 30521787, 30523050, 19889776, 30004423, 31067776 and 2 more
- NAMPT: ExTRI2 (0 up, 2 down); PMID 23888946
- TIMP1: ExTRI2; PMID 22291969
- MMP2 (matrix metallopeptidase 2): ExTRI2 (4 up, 3 down); PMID 33480300, 33815588, 22291969, 12810630, 21193210, 22925630
- CAV1: ExTRI2; PMID 25842166
- AICDA: ExTRI2 (1 up, 3 down); PMID 21109971, 31896754
- PRL: ExTRI2, TRRUST (0 up, 2 down); PMID 12609987
- RGS10: ExTRI2 (0 up, 2 down); PMID 23533674, 24475290
- EGR1: ExTRI2 (0 up, 9 down); PMID 18519690, 26343742, 19874710, 28056055, 34857011, 20514024
- FOXA2: ExTRI2; PMID 25233056
- OTX2: ExTRI2; PMID 20643196
- RBFOX3: ExTRI2; PMID 37127577
- MYC: ExTRI2 (8 up, 12 down); PMID 31897159, 10713181, 33757580, 19522008, 30018745, 32195191, 27980108, 35953760 and 13 more
- PRODH: ExTRI2 (0 up, 2 down); PMID 31559416
- FBLN5: ExTRI2 (0 up, 2 down); PMID 27089918
- DICER1: ExTRI2; PMID 26849145
- JUNB: ExTRI2 (1 up, 1 down); PMID 19279403, 23247046
- KDM5B: ExTRI2 (1 up, 2 down); PMID 20959362, 22468166
- MAP1LC3B: ExTRI2; PMID 18830406
- LDLR: ExTRI2 (1 up, 2 down); PMID 36555149, 18056793
- AHR: ExTRI2 (0 up, 2 down); PMID 35895845, 35533897
- RARA: ExTRI2 (0 up, 3 down); PMID 22982681, 28483913
- FST: ExTRI2; PMID 15130492
- RAP1GAP: ExTRI2 (0 up, 2 down); PMID 21367844
- BBC3: ExTRI2 (1 up, 3 down); PMID 22266186, 21527555, 25499216, 20190809
- IL4: ExTRI2; PMID 21708950
- SP7: ExTRI2 (0 up, 2 down); PMID 32702412
- CCN2: ExTRI2 (0 up, 3 down); PMID 20141616
- CDX2: ExTRI2; PMID 30257705
- HOXB13: ExTRI2; PMID 19013255
- GRIA2: ExTRI2; PMID 10491605
- CTLA4: ExTRI2 (0 up, 3 down); PMID 33372138
- SOD3: ExTRI2 (2 up, 3 down); PMID 29842805, 18310117, 27233998, 28751803, 27049436, 30632766
- SIRT3: ExTRI2; PMID 25681462
- FOXP3: ExTRI2 (1 up, 3 down); PMID 17922010, 26102221, 34006836, 17690028, 28939740
- XPC: ExTRI2; PMID 21507255
- NUTM1: ExTRI2; PMID 34285087
- NFKBIA: ExTRI2; PMID 30031609
- NR4A1: ExTRI2 (1 up, 5 down); PMID 28267394, 23247046, 19074726, 26992905, 30075223, 30252536
- RPS6KB1: ExTRI2; PMID 19961954
- SLFN11: ExTRI2 (3 up, 2 down); PMID 34893686, 33513156, 29391350
- SMAD4: ExTRI2 (1 up, 1 down); PMID 34118749, 16876108
- MIR526B: ExTRI2; PMID 31911854
- IL24 (interleukin 24): ExTRI2 (1 up, 1 down); PMID 20383178
- CHAT: ExTRI2 (0 up, 3 down); PMID 22226696
- COL11A2: ExTRI2; PMID 16734381
- KLF11: ExTRI2; PMID 33571129
- CD40LG: ExTRI2 (1 up, 3 down); PMID 12393479
- MITF: ExTRI2 (1 up, 1 down); PMID 18627530
- ESR2: ExTRI2; PMID 16158045, 14676837
- CXADR: ExTRI2 (1 up, 1 down); PMID 27527752, 18618240
- FXN: ExTRI2 (0 up, 8 down); PMID 25798128, 20098685, 19320530, 23691127, 16921367, 26896803, 27721337
- IL1A: ExTRI2; PMID 17906119, 20558185
- DEFB4A: ExTRI2 (0 up, 3 down); PMID 27162363, 18373608
- KIF5A: ExTRI2; PMID 28886967
- GLI1 (GLI family zinc finger 1): ExTRI2 (0 up, 2 down); PMID 18480421
- ULBP2: ExTRI2 (0 up, 5 down); PMID 21857986, 22964480
- FHL2: ExTRI2 (1 up, 1 down); PMID 32346031
- NEUROG2: ExTRI2; PMID 29307599
- ATP2B1: ExTRI2; PMID 28596940
- ADAMTS1: ExTRI2 (0 up, 2 down); PMID 19007777
- TP53: ExTRI2, TRRUST (8 up, 12 down); PMID 15964798, 26380023, 22391568, 24114842, 24958469, 32620134, 21635225, 35953760 and 15 more
- ATF3: ExTRI2; PMID 22989952, 20828393
- FGFR3: ExTRI2; PMID 34944663
- SRC: ExTRI2 (1 up, 1 down); PMID 15060621, 21741415
- GATA3: ExTRI2 (1 up, 1 down); PMID 21708950, 29522844
- FAS: ExTRI2 (0 up, 4 down); PMID 27272793, 31754707, 35276694, 32483732
- IGFBP3: ExTRI2 (0 up, 2 down); PMID 21737444
- AKT1: ExTRI2 (2 up, 6 down); PMID 30554080, 16450343, 26638998, 16951239, 34111829, 16418572, 16186112, 9625467 and 2 more
- RNASE4: ExTRI2; PMID 36652479
- MYEF2: TRRUST; PMID 10487760
- MMP28: ExTRI2 (1 up, 1 down); PMID 20144149
- KLRK1: ExTRI2 (0 up, 3 down); PMID 24203492, 27874833, 22964480, 33384686
- SNAI2: ExTRI2 (0 up, 2 down); PMID 31165775, 20101232
- SOCS3: ExTRI2; PMID 23430957, 23111066, 21520296
- CSF1R: ExTRI2; PMID 21518930
- STEAP1 (STEAP family member 1): ExTRI2; PMID 34833128
- NTRK1: ExTRI2 (0 up, 2 down); PMID 34944663, 31648544
- HSPA4: ExTRI2 (0 up, 5 down); PMID 21429295, 19502564, 32561529
- KCNA4: ExTRI2; PMID 29876485
- CD81: ExTRI2; PMID 17481908
- JADE2: ExTRI2; PMID 32295913
- MIR25: ExTRI2; PMID 31092334
- CASP3: ExTRI2; PMID 22160140, 31120744
- E2F2: ExTRI2; PMID 15861133
- IL2: ExTRI2 (2 up, 4 down); PMID 17761346, 17559812, 18606456
- H19: ExTRI2; PMID 12234381
- FOS: ExTRI2 (0 up, 5 down); PMID 16219292, 19081374, 29581832
- RELA: TRRUST; PMID 15964798
- CYP7A1: ExTRI2 (0 up, 2 down); PMID 17920062
- ADAR: ExTRI2; PMID 26485095
- HTR1A: ExTRI2 (0 up, 5 down); PMID 27914010, 14756806
- SLC1A2 (solute carrier family 1 member 2): ExTRI2; PMID 34800614
- CD38: ExTRI2; PMID 32350373
- HDAC6: ExTRI2 (1 up, 1 down); PMID 26519528, 34604061, 33815588, 30518985
- PREX1: ExTRI2 (1 up, 3 down); PMID 21636851, 27418645
- CTH: ExTRI2; PMID 28188215
- CYLD: ExTRI2; PMID 27570065
- MIR206: ExTRI2; PMID 27488535, 29936177
- MIR373: ExTRI2; PMID 25063738
- TUSC2: ExTRI2; PMID 37742871
- CLDN3: ExTRI2 (0 up, 2 down); PMID 19874710
- ADARB1: ExTRI2; PMID 26485095
- ADIPOQ: ExTRI2 (0 up, 2 down); PMID 26317058
- FGF21 (fibroblast growth factor 21): ExTRI2; PMID 27207921
- KDR: ExTRI2 (1 up, 1 down); PMID 27487811, 23203112, 21122401
- CDKN1C: ExTRI2; PMID 25189618, 24374140, 27531147
- LPL: ExTRI2, GOA (0 up, 3 down); PMID 28855441, 35082228
- SOX2: ExTRI2 (2 up, 1 down); PMID 17855562, 19139101
- SDC1: ExTRI2; PMID 30632766
- THBS1 (thrombospondin 1): ExTRI2 (0 up, 2 down); PMID 26756218, 22863973, 19874710
- RELN: ExTRI2; PMID 19029285
- CDH1: ExTRI2 (4 up, 24 down); PMID 19362090, 25446087, 16424029, 22933707, 23432814, 29845424, 21114963, 32266100 and 19 more
- NPY: ExTRI2; PMID 37011479
- IFI27: ExTRI2; PMID 24114842
- MTOR: ExTRI2; PMID 26638998, 22894919, 9625467
- PDGFRA (platelet derived growth factor receptor alpha): ExTRI2 (2 up, 5 down); PMID 22322974, 22460709, 18504399
- ADAMTS5: ExTRI2 (3 up, 1 down); PMID 23017871, 19107653
- CDKN2B: ExTRI2 (0 up, 4 down); PMID 14623092, 24374140, 17316622, 21432144, 15996479
- PRELP: ExTRI2; PMID 36371227
- ELK1: ExTRI2; PMID 15920481
- KLF1: ExTRI2; PMID 33187090
- AGT: ExTRI2 (0 up, 3 down); PMID 28572913
- EBF3: ExTRI2; PMID 34906623
- ST3GAL5: ExTRI2; PMID 30670592
- S100PBP: ExTRI2; PMID 37794133
- VHL: ExTRI2; PMID 17935135
- CCND3: ExTRI2 (1 up, 2 down); PMID 17407153, 35178126
- HSD11B2: ExTRI2 (0 up, 2 down); PMID 28321257
- CMA1 (chymase 1): ExTRI2; PMID 30518985
- NTRK3: ExTRI2; PMID 34360553
- STAR: ExTRI2; PMID 30595381, 18056793
- NOS3: ExTRI2 (2 up, 2 down); PMID 12411399, 15722551, 22848708, 14978230
- MIR124-3: ExTRI2; PMID 31092334
- NFE2L2: ExTRI2 (0 up, 4 down); PMID 36000181, 33963859, 37144836, 29338172, 27713148
- MAPK11: ExTRI2; PMID 34934614
- FASN: ExTRI2; PMID 22375794
- NR2E3: ExTRI2; PMID 17255935
